Pathway figure: Applications of SLIPT‐PM to internal domain replacement
Paper: Development and Recent Advances in SLIPT‐PM: A Chemogenetic Platform for Manipulating Signaling at the Plasma Membrane. Shuya Ohira, et al. Chembiochem. 2025 Jul 28;26(16). PMC12432485, F5
Automatic matches of the figure's words to Homo sapiens gene names (unchecked): GRB2, KRAS, HRAS, NRAS, ERVK-1, SOS1, ZHX2, ARAF, BRAF, RAF1, MAP2K7, MAP2K1, MAP2K2, PRRT2, PRKCA, PRKCB, PRKCD, PRKCE, PRKCG, PRKCH, PRKCI, PRKCQ, PRKCZ, PRKD3, EPHB2, MAPK1, MAPK3

Caption: Applications of SLIPT‐PM to internal domain replacement. a) Domain organization of Grb2 and chimeric Grb2 containing an inserted iK6DHFR tag. b) SLIPT‐PM‐mediated activation of the Ras/ERK pathway via a chimeric Grb2/endogenous SOS1 complex. c) Domain organization of PKCδ and chimeric PKCδ containing an inserted iK6DHFR tag. d) SLIPT‐PM‐mediated activation of the Raf/ERK pathway by chimeric PKCδ
